Organism: Leptospira interrogans serogroup Icterohaemorrhagiae serovar Lai (strain 56601)

Sub-pathway: D-glyceraldehyde 3-phosphate and beta-D-fructose 6-phosphate from D-ribose 5-phosphate and D-xylulose 5-phosphate (non-oxidative stage)
Step 2 of 3: Transaldolase, gene tal (LA_2286), UniProt Q8F3W3, EC 2.2.1.2
  D-sedoheptulose 7-phosphate + D-glyceraldehyde 3-phosphate = D-erythrose 4-phosphate + beta-D-fructose 6-phosphate [RHEA:17053]
  Location: Cytoplasm
  Function: Transaldolase involved in the non-oxidative phase in the pentose phosphate pathway. Catalyzes the reversible conversion of sedoheptulose-7-phosphate and D-glyceraldehyde 3-phosphate into erythrose-4-phosphate and beta-D-fructose 6-phosphate. Transaldolase is important for the balance of metabolites in the pentose-phosphate pathway.
  Evidence for the pathway: by sequence model

Pathway: pentose phosphate pathway (carbohydrate degradation) in Leptospira interrogans serogroup Icterohaemorrhagiae serovar Lai (strain 56601).
